MNXR190339: D-glyceraldehyde:acceptor oxidoreductase (FAD-containing)

Reaction: AH2 + (R)-glycerate = A + D-glyceraldehyde + H2O
Not balanced or not checked.
EC numbers: 1.2.99.8 (glyceraldehyde dehydrogenase (FAD-containing))

The same reaction in each source database:
- ModelSEED rxn40156 (D-glyceraldehyde:acceptor oxidoreductase (FAD-containing)): H2O + D-Glyceraldehyde + A = Glycerate + AH2
